CLU: pathway-derived functional interactions
Reactome functional interaction network. Organism: Homo sapiens.

- CLU is acted on by [expression control] CTCF, EP300, FOSL2, GATA2, JUN, JUND, MYBL2, RAD21, TFAP2A.
- CLU is functionally linked, without direction, to [same complex, same reaction, shared input] C5, C6, C7, C8A, C8B, C8G, C9.
- CLU is functionally linked, without direction, to [same complex] EPPIN, LTF, SEMG1.